EC 2.3.1.75: long-chain-alcohol O-fatty-acyltransferase

Reaction catalysed:
- a long chain fatty alcohol + a fatty acyl-CoA = a long-chain alcohol wax ester + CoA
Other names: wax-ester synthase; wax synthase
Comments:
- The enzyme transfers acyl residues from acyl-CoA to long-chain alcohols, forming wax esters.
- Wax esters have diverse biological functions in bacteria, insects, mammals, and terrestrial plants.
- The enzyme from the plant Simmondsia chinensis (jojoba) prefers acyl residues of chain-length C18 to C20 and its preferred acceptor is (11Z)-icos-11-en-1-ol.
- cf. EC 2.3.1.332.
Class: Transferases (EC 2.-.-.-) > Acyltransferases (EC 2.3.-.-) > Transferring groups other than amino-acyl groups (EC 2.3.1.-)
Rhea reactions: a long chain fatty alcohol + a fatty acyl-CoA = a long-chain alcohol wax ester + CoA (RHEA:38443)
Pathways recorded on its proteins:
- Glycerolipid metabolism; triacylglycerol biosynthesis (14)
- Lipid metabolism (11)

Swiss-Prot proteins (30 in 7 organisms):
- Acinetobacter baylyi (strain ATCC 33305 / BD413 / ADP1): atfA (Q8GGG1)
- Arabidopsis thaliana (Mouse-ear cress): AT1 (Q9FJ72), AT2 (Q9FJ73), AT3 (Q9FJ74), AT4 (Q9FJ75), AT5 (Q9FJ76), AT6 (Q9FJ77), AT7 (Q9FJ78), At1g34520 (Q9LNL1), At1g34500 (Q4PT07), At1g34490 (Q3ED15), At5g51420 (Q9FGN1), WSD10 (Q9FK04), WSD11 (Q5KS41), WSD1 (Q93ZR6), WSD2 (Q9C7H4), WSD3 (F4IU14), WSD4 (Q9M3B3), WSD5 (Q9M3B2), WSD6 (Q9M3B1), WSD7 (Q94CK0), WSD8 (Q9FFE8), WSD9 (Q9FK89)
- Homo sapiens (Human): AWAT1 (Q58HT5), AWAT2 (Q6E213)
- Mus musculus (Mouse): Awat1 (A2ADU9), Awat2 (Q6E1M8)
- Mycobacterium tuberculosis (strain ATCC 25618 / H37Rv): tgs2 (P9WKC7)
- Mycobacterium tuberculosis (strain CDC 1551 / Oshkosh): tgs2 (P9WKC6)
- Simmondsia chinensis (Jojoba) (Buxus chinensis): Q9XGY6
